Reaction: Diphospho-myo-inositol polyphosphate (MNXM51183) + H2O (WATER) = myo-inositol polyphosphate (MNXM8890) + phosphate (MNXM9)
Not balanced or not checked.

The same reaction in each source database:
- KEGG: Diphospho-myo-inositol polyphosphate + H2O <=> myo-Inositol polyphosphate + Orthophosphate
- ModelSEED: H2O + Diphospho-myo-inositol polyphosphate = Phosphate + myo-Inositol polyphosphate

Names: diphospho-myo-inositol-polyphosphate diphosphohydrolase; R05777; diphosphoinositol-polyphosphate diphosphatase
EC numbers: 3.6.1.52 (diphosphoinositol-polyphosphate diphosphatase)
Source identifiers: KEGG R05777, ModelSEED rxn06967
MetaNetX MNXR109829
